TGFBR1: innate immunity interactions
Curated in InnateDB. Organism: Homo sapiens.

- ACVRL1 interacts with TGFBR1 (physical association). anti tag coimmunoprecipitation, chondrocyte, PMID 18333754; affinity chromatography technology, PMID 8242742
- Complex of 3 interactors (physical association). anti tag coimmunoprecipitation, fibroblast, kidney cell line, PMID 8980228
- Complex of 3 interactors (physical association). anti tag coimmunoprecipitation, fibroblast, kidney cell line, PMID 9346908
- Complex of 3 interactors (physical association). surface plasmon resonance, PMID 18243111; x-ray crystallography, PMID 18243111
- Complex of 6 interactors (physical association). cross-linking study, chondrocyte, PMID 18333754
- Phosphorylation of ENG by TGFBR1 (phosphorylation reaction; TGFBR1 as enzyme, ENG as enzyme target). in-gel kinase assay, fibroblast, kidney cell line, PMID 12015308
- SMAD2 interacts with TGFBR1 (phosphorylation reaction). in-gel kinase assay, fibroblast, kidney cell line, PMID 8980228
- SOX11 interacts with TGFBR1 (physical association; TGFBR1 dna). chromatin immunoprecipitation assay, mantle cell lymphoma cell, PMID 24681958
- SQSTM1 physically interacts with TGFBR1 (physical interaction). luminescence based mammalian interactome mapping, kidney cell line, PMID 15761153; coimmunoprecipitation, PMID 15761153
- STK17B interacts with TGFBR1 (physical association; STK17B dna). anti bait coimmunoprecipitation, epithelial cell, cervical cancer cell line, PMID 23122956
- TAB1 interacts with TGFBR1 (physical association). anti tag coimmunoprecipitation, epithelial cell, mammary gland, PMID 18316610
- TGFBR1 interacts with ENG (physical association). anti tag coimmunoprecipitation, kidney cell line, PMID 16785228; anti tag coimmunoprecipitation, fibroblast, kidney cell line, PMID 12015308; affinity chromatography technology, PMID 12015308; affinity chromatography technology, PMID 9872992; affinity chromatography technology, PMID 18974388; affinity chromatography technology, PMID 15702480; anti bait coimmunoprecipitation, PMID 23868260
- TGFBR1 interacts with MIR141 (transcriptional regulation; MIR141 rna, TGFBR1 rna). enzymatic study, anaplastic thyroid cancer cell, PMID 20498632
- TGFBR1 interacts with SMAD2 (physical association). anti tag coimmunoprecipitation, fibroblast, kidney cell line, PMID 9346908; anti tag coimmunoprecipitation, PMID 18511908; affinity chromatography technology, PMID 18511908; affinity chromatography technology, PMID 15350225; affinity chromatography technology, PMID 12543979; affinity chromatography technology, PMID 19139564; affinity chromatography technology, PMID 23687300
- TGFBR1 interacts with XIAP (physical association). anti tag coimmunoprecipitation, epithelial cell, embryonic kidney cell line, PMID 19531477
- TGFBRAP1 interacts with TGFBR1 (physical association). anti tag coimmunoprecipitation, kidney cell line, PMID 9545258
- ZAK interacts with TGFBR1 (physical association). anti tag coimmunoprecipitation, kidney cell line, PMID 15465036; affinity chromatography technology, PMID 15465036
- ZFYVE16 interacts with TGFBR1 (physical association). anti tag coimmunoprecipitation, epithelial cell, embryonic kidney cell line, PMID 17272273